roxarsone degradation II

Organisms with evidence: Pseudomonas putida KT2440
Source: MetaCyc

Identifier: PWY-8261
Pathway class: Roxarsone Degradation
Expected taxonomic range: Bacteria

Reaction steps:
1. oxygen + roxarsone (III) + NADPH => H2O + roxarsone + NADP+ (EC 1.20.1.M1; RXN1G01-63)
   enzyme: roxarsone (III) [Pseudomonas putida], encoded by arsH1 (Q88LK4); cofactors: FMN; located in cytosol

Genes (1): arsH1
